Dopamine (part 1 of 2)
Mus musculus, Comparative Toxicogenomics Database, MeSH D004298

Dopamine results in decreased activity of protein:
- Cyp1a1, Cyp1a2, Cyp1b1, Cyp2c29, CYP2C9, Cyp2e1 (PMID 18420780)

Dopamine binds to protein:
- Adra2a, Adra2c (PMID 10336518)

Dopamine binds to protein alternative form:
- Drd2 (PMID 12476322)

Dopamine results in increased phosphorylation of protein:
- Mapk8 (PMID 17481858)

Dopamine analog results in increased expression of protein:
- Tnf (PMID 27026709)

Interactions in context:
- BDNF gene mutant form results in increased abundance of Dopamine (PMID 11421589)
- CHRM5 gene mutant form results in decreased secretion of Dopamine (PMID 15213703)
- CHRM5 protein affects the secretion of Dopamine (PMID 15213703)
- Nicotine inhibits the reaction [[CHRNA6 protein binds to CHRNB2 protein] which results in increased secretion of Dopamine] (PMID 17227438)
- [pozanicline binds to and results in increased activity of [CHRNA6 protein binds to CHRNB2 protein]] which results in increased secretion of Dopamine (PMID 19481067)
- COMT protein results in increased metabolism of Dopamine (PMID 20626558)
- DAT protein results in increased uptake of Dopamine (PMID 18533268)
- DDT inhibits the reaction [DAT protein results in increased uptake of Dopamine] (PMID 18533268)
- Dichlorodiphenyldichloroethane inhibits the reaction [DAT protein results in increased uptake of Dopamine] (PMID 18533268)
- Dichlorodiphenyl Dichloroethylene inhibits the reaction [DAT protein results in increased uptake of Dopamine] (PMID 18533268)
- DBH gene polymorphism affects the abundance of Dopamine (PMID 16163519)
- [alpha-pyrrolidinovalerophenone results in increased secretion of Dopamine] results in increased activity of [DRD1 protein co-treated with DRD2 protein] (PMID 24418703)
- [EFHD2 gene mutant form affects the susceptibility to Ethanol] which results in increased secretion of Dopamine (PMID 28397836)
- EFHD2 gene mutant form results in decreased secretion of Dopamine (PMID 28397836)
- [EN1 protein co-treated with EN2 protein] inhibits the reaction [1-Methyl-4-phenyl-1,2,3,6-tetrahydropyridine results in decreased abundance of Dopamine] (PMID 21892157)
- [EN1 protein co-treated with EN2 protein] results in increased abundance of Dopamine (PMID 21892157)
- NDUFS1 mutant form inhibits the reaction [[EN1 protein co-treated with EN2 protein] inhibits the reaction [1-Methyl-4-phenyl-1,2,3,6-tetrahydropyridine results in decreased abundance of Dopamine]] (PMID 21892157)
- [GCLM gene mutant form results in increased susceptibility to Paraquat] which results in decreased abundance of Dopamine (PMID 23704229)
- HTR2C protein affects the reaction [Cocaine results in increased abundance of Dopamine] (PMID 12427861)
- KCNJ6 gene mutant form results in decreased abundance of Dopamine (PMID 15256069)
- MAOA mutant form results in increased abundance of Dopamine (PMID 11834493)
- Acetylcysteine inhibits the reaction [Dopamine results in increased phosphorylation of MAPK8 protein] (PMID 17481858)
- Glutathione inhibits the reaction [Dopamine results in increased phosphorylation of MAPK8 protein] (PMID 17481858)
- [MT1 co-treated with Dopamine] results in decreased abundance of semiquinone radicals (PMID 17910954)
- [MT1 gene mutant form co-treated with MT2 gene mutant form co-treated with Mercuric Chloride] results in decreased abundance of Dopamine (PMID 18226494)
- NDUFS4 protein affects the reaction [Rotenone results in increased abundance of Dopamine] (PMID 21383081)
- Paclitaxel inhibits the reaction [NDUFS4 protein affects the reaction [Rotenone results in increased abundance of Dopamine]] (PMID 21383081)
- NOS1 protein affects the reaction [Methamphetamine results in decreased abundance of Dopamine] (PMID 11085313, 20575850)
- Atenolol inhibits the reaction [Dopamine inhibits the reaction [Lipopolysaccharides results in increased expression of NOS2 protein]] (PMID 19439816)
- Atenolol inhibits the reaction [Dopamine inhibits the reaction [[Lipopolysaccharides results in increased expression of NOS2 protein] which results in increased abundance of Nitrites]] (PMID 19439816)
- Carvedilol inhibits the reaction [Dopamine inhibits the reaction [Lipopolysaccharides results in increased expression of NOS2 protein]] (PMID 19439816)
- Carvedilol inhibits the reaction [Dopamine inhibits the reaction [[Lipopolysaccharides results in increased expression of NOS2 protein] which results in increased abundance of Nitrites]] (PMID 19439816)
- Dopamine inhibits the reaction [Lipopolysaccharides results in increased expression of NOS2 protein] (PMID 19439816)
- Dopamine inhibits the reaction [[Lipopolysaccharides results in increased expression of NOS2 protein] which results in increased abundance of Nitrites] (PMID 19439816)
- Prazosin inhibits the reaction [Dopamine inhibits the reaction [Lipopolysaccharides results in increased expression of NOS2 protein]] (PMID 19439816)
- Prazosin inhibits the reaction [Dopamine inhibits the reaction [[Lipopolysaccharides results in increased expression of NOS2 protein] which results in increased abundance of Nitrites]] (PMID 19439816)
- NR3C1 protein results in increased abundance of Dopamine (PMID 11226678)
- [RU 43044 binds to and results in decreased activity of NR3C1 protein] inhibits the reaction [Methamphetamine results in increased secretion of Dopamine] (PMID 18925659)
- [PARP1 protein results in increased susceptibility to 1-Methyl-4-phenyl-1,2,3,6-tetrahydropyridine] which results in increased abundance of Dopamine (PMID 10318960)
- Paraquat affects the reaction [PINK1 protein affects the abundance of Dopamine] (PMID 22043175)
- [PINK1 mutant form results in increased susceptibility to Paraquat] which results in decreased abundance of Dopamine (PMID 22043175)
- PINK1 protein affects the abundance of Dopamine (PMID 22043175)
- POMC protein affects the reaction [Nicotine results in increased abundance of Dopamine] (PMID 15689546)
- PRKCD protein affects the reaction [Methamphetamine results in increased metabolism of Dopamine] (PMID 22512859)
- [rottlerin results in decreased activity of PRKCD protein] inhibits the reaction [Methamphetamine results in increased metabolism of Dopamine] (PMID 22512859)
- PRKN mutant form results in increased abundance of and results in increased metabolism of Dopamine (PMID 15993444)
- PRKN protein affects the abundance of and affects the metabolism of Dopamine (PMID 12915482)
- PRKN protein promotes the reaction [Amphetamine results in increased abundance of Dopamine] (PMID 12915482)
- DDT inhibits the reaction [SLC18A2 protein results in increased uptake of Dopamine] (PMID 18533268)
- Dichlorodiphenyldichloroethane inhibits the reaction [SLC18A2 protein results in increased uptake of Dopamine] (PMID 18533268)
- SLC18A2 protein affects the transport of and affects the abundance of Dopamine (PMID 27287315)
- SLC18A2 protein results in increased uptake of Dopamine (PMID 18533268)
- SLC6A2 protein results in increased uptake of Dopamine (PMID 20626558)
- [Chlorodiphenyl (54% Chlorine) co-treated with aroclor 1260] inhibits the reaction [SLC6A3 protein results in increased uptake of Dopamine] (PMID 16702228)
- [decamethrin results in increased expression of SLC6A3 protein] which results in increased uptake of Dopamine (PMID 25630971)
- Heptachlor promotes the reaction [SLC6A3 protein results in increased uptake of Dopamine] (PMID 11294980)
- SLC6A3 mutant form affects the reaction [Cocaine affects the abundance of and affects the uptake of Dopamine] (PMID 14691264)
- SLC6A3 mutant form affects the reaction [Fluoxetine affects the abundance of Dopamine] (PMID 14691264)
- SLC6A3 mutant form promotes the reaction [Citalopram results in increased abundance of Dopamine] (PMID 14691264)
- SLC6A3 protein affects the abundance of Dopamine (PMID 18690110)
- SLC6A3 protein affects the reaction [Alcohols results in increased uptake of Dopamine] (PMID 11165777)
- SLC6A3 protein affects the reaction [[Cocaine co-treated with Alcohols] results in increased uptake of Dopamine] (PMID 11165777)
- SLC6A3 protein affects the reaction [Cocaine results in increased uptake of Dopamine] (PMID 11165777)
- SLC6A3 protein affects the reaction [Methamphetamine affects the abundance of Dopamine] (PMID 9634552)
- SLC6A3 protein promotes the reaction [1-Methyl-4-phenyl-1,2,3,6-tetrahydropyridine results in decreased abundance of Dopamine] (PMID 22342763)
- vanoxerine inhibits the reaction [SLC6A3 protein promotes the reaction [1-Methyl-4-phenyl-1,2,3,6-tetrahydropyridine results in decreased abundance of Dopamine]] (PMID 22342763)
- SNCA affects the susceptibility to Dopamine (PMID 19409267)
- SNCA protein mutant form results in decreased abundance of Dopamine (PMID 18622040)
- Mefenamic Acid inhibits the reaction [SULT1A1 protein results in increased sulfation of Dopamine] (PMID 11181495)
- SYN1 protein affects the reaction [Cocaine results in increased secretion of Dopamine] (PMID 16554471)
- SYN2 protein affects the reaction [Cocaine results in increased secretion of Dopamine] (PMID 16554471)
- SYN3 protein affects the reaction [Cocaine results in increased secretion of Dopamine] (PMID 16554471)
- TFAM gene mutant form results in decreased abundance of Dopamine (PMID 28595911)
- 1-Methyl-4-phenyl-1,2,3,6-tetrahydropyridine promotes the reaction [[Clozapine results in increased activity of TH protein] which results in increased metabolism of Dopamine] (PMID 16402076)
- [Clozapine results in increased activity of TH protein] which results in increased metabolism of Dopamine (PMID 16415089)
- TH protein affects the abundance of Dopamine (PMID 10984662, 8707341)
- [TH protein affects the abundance of Dopamine] which affects the susceptibility to Methamphetamine (PMID 10984662)
- TH protein affects the chemical synthesis of Dopamine (PMID 9822156)
- [TH protein affects the chemical synthesis of Dopamine] which affects the susceptibility to Methamphetamine (PMID 9822156)
- vanoxerine inhibits the reaction [Dopamine analog results in increased expression of TNF protein] (PMID 27026709)

Effects on cell and tissue processes:
- Acetylcysteine inhibits the reaction [Dopamine results in increased apoptotic process], in Cell Line, Melanocytes (PMID 17481858)
- Dopamine results in increased apoptotic process, in Cell Line, Melanocytes (PMID 17481858)
- Dopamine results in increased apoptotic process, in Lymphocytes (PMID 8707341)
- Glutathione inhibits the reaction [Dopamine results in increased apoptotic process], in Cell Line, Melanocytes (PMID 17481858)
- [1H-3-benzazepin-7-ol, 8-bromo-2,3,4,5-tetrahydro-3-methyl-5-phenyl- co-treated with Dopamine] inhibits the reaction [Methylmercury Compounds results in increased cell death], in Cerebral Cortex, Neurons, Cells, Cultured (PMID 30075218)
- Dopamine inhibits the reaction [[methylmercuric chloride co-treated with Dichlorodiphenyl Dichloroethylene co-treated with beta-hexachlorocyclohexane co-treated with Hexachlorobenzene co-treated with 2,2',3',4,4',5-hexachlorobiphenyl co-treated with 2,4,5,2',4',5'-hexachlorobiphenyl] results in increased cell death], in Cerebral Cortex, Neurons, Cells, Cultured (PMID 30075218)
- Dopamine inhibits the reaction [methylmercuric chloride results in increased cell death], in Cerebral Cortex, Neurons, Cells, Cultured (PMID 30075218)
- Dopamine promotes the reaction [HTT protein modified form results in increased cell death], in Corpus Striatum, Neurons, Cells, Cultured (PMID 27717053)
- [Haloperidol co-treated with Dopamine] inhibits the reaction [Methylmercury Compounds results in increased cell death], in Cerebral Cortex, Neurons, Cells, Cultured (PMID 30075218)
- Dopamine results in decreased cell population proliferation, in Lymphocytes (PMID 8707341)
- citronellal inhibits the reaction [Dopamine results in increased detection of mechanical stimulus involved in sensory perception of pain], in Foot (PMID 23795810)
- Dopamine results in increased detection of mechanical stimulus involved in sensory perception of pain, in Foot (PMID 23795810)
- [pentabromodiphenyl ether results in decreased dopamine biosynthetic process] which affects the abundance of Dopamine, in Corpus Striatum (PMID 23287494)
- [SLC18A2 protein affects dopamine biosynthetic process] which affects the abundance of Dopamine, in Corpus Striatum (PMID 23287494)
- SLC18A2 protein affects the reaction [[pentabromodiphenyl ether results in decreased dopamine biosynthetic process] which results in decreased abundance of Dopamine], in Corpus Striatum (PMID 23287494)
- [Arsenic Trioxide results in decreased dopamine biosynthetic process from tyrosine] which results in decreased abundance of Dopamine, in Cerebrum (PMID 23392890)
- [Arsenic Trioxide results in decreased dopamine biosynthetic process from tyrosine] which results in decreased abundance of Dopamine, in Cerebellum (PMID 23392890)
- Taurine inhibits the reaction [[Arsenic Trioxide results in decreased dopamine biosynthetic process from tyrosine] which results in decreased abundance of Dopamine], in Cerebrum (PMID 23392890)
- Taurine inhibits the reaction [[Arsenic Trioxide results in decreased dopamine biosynthetic process from tyrosine] which results in decreased abundance of Dopamine], in Cerebellum (PMID 23392890)
- 1,2-Dihydroxybenzene-3,5-Disulfonic Acid Disodium Salt inhibits the reaction [[1-Methyl-4-phenyl-1,2,3,6-tetrahydropyridine affects dopamine metabolic process] which results in decreased abundance of Dopamine], in Hippocampus (PMID 33368846)
- [1-Methyl-4-phenyl-1,2,3,6-tetrahydropyridine affects dopamine metabolic process] which results in decreased abundance of Dopamine, in Substantia Nigra (PMID 28092019, 28978077, 32968928)
- [1-Methyl-4-phenyl-1,2,3,6-tetrahydropyridine affects dopamine metabolic process] which results in decreased abundance of Dopamine, in Hippocampus (PMID 28978077, 33368846)
- [1-Methyl-4-phenyl-1,2,3,6-tetrahydropyridine affects dopamine metabolic process] which results in decreased abundance of Dopamine, in Corpus Striatum (PMID 28092019, 33359019)
- [1-Methyl-4-phenyl-1,2,3,6-tetrahydropyridine affects dopamine metabolic process] which results in decreased abundance of Dopamine metabolite, in Corpus Striatum (PMID 33359019)
- [[1-Methyl-4-phenyl-1,2,3,6-tetrahydropyridine affects dopamine metabolic process] which results in decreased abundance of Dopamine metabolite] which results in decreased abundance of 3,4-Dihydroxyphenylacetic Acid, in Corpus Striatum (PMID 33359019)
- [[1-Methyl-4-phenyl-1,2,3,6-tetrahydropyridine affects dopamine metabolic process] which results in decreased abundance of Dopamine metabolite] which results in decreased abundance of Homovanillic Acid, in Corpus Striatum (PMID 33359019)
- [[1-Methyl-4-phenyl-1,2,3,6-tetrahydropyridine co-treated with Probenecid] affects dopamine metabolic process] which results in decreased abundance of Dopamine, in Corpus Striatum (PMID 28807673)
- [1-Methyl-4-phenyl-1,2,3,6-tetrahydropyridine results in decreased dopamine metabolic process] which results in decreased abundance of Dopamine, in Corpus Striatum (PMID 27235848)
- [1-Methyl-4-phenyl-1,2,3,6-tetrahydropyridine results in increased dopamine metabolic process] which results in decreased abundance of Dopamine, in Corpus Striatum (PMID 23943375, 30236862)
- [1-Methyl-4-phenyl-1,2,3,6-tetrahydropyridine results in increased dopamine metabolic process] which results in decreased abundance of Dopamine, in Substantia Nigra (PMID 24103762)
- [1-Methyl-4-phenylpyridinium affects dopamine metabolic process] which results in decreased abundance of Dopamine, in Substantia Nigra (PMID 29566083)
- 3-(1-azepanylsulfonyl)-N-(3-bromphenyl)benzamide inhibits the reaction [[1-Methyl-4-phenyl-1,2,3,6-tetrahydropyridine results in decreased dopamine metabolic process] which results in decreased abundance of Dopamine], in Corpus Striatum (PMID 27235848)
- 3-((3,5-bis(trifluoromethyl)phenyl)methyloxy)-2-phenylpiperidine inhibits the reaction [norbinaltorphimine inhibits the reaction [ginsenoside Re inhibits the reaction [PDYN gene mutant form promotes the reaction [[Methamphetamine results in increased dopamine metabolic process] which results in decreased abundance of Dopamine]]]], in Corpus Striatum (PMID 29467000)
- 3-((3,5-bis(trifluoromethyl)phenyl)methyloxy)-2-phenylpiperidine inhibits the reaction [norbinaltorphimine inhibits the reaction [ginsenoside Re inhibits the reaction [PDYN gene mutant form promotes the reaction [[Methamphetamine results in increased dopamine metabolic process] which results in increased abundance of Dopamine metabolite]]]], in Corpus Striatum (PMID 29467000)
- 3-((3,5-bis(trifluoromethyl)phenyl)methyloxy)-2-phenylpiperidine inhibits the reaction [PDYN gene mutant form promotes the reaction [[Methamphetamine results in increased dopamine metabolic process] which results in decreased abundance of Dopamine]], in Corpus Striatum (PMID 29467000)
- 3-((3,5-bis(trifluoromethyl)phenyl)methyloxy)-2-phenylpiperidine inhibits the reaction [PDYN gene mutant form promotes the reaction [[Methamphetamine results in increased dopamine metabolic process] which results in increased abundance of Dopamine metabolite]], in Corpus Striatum (PMID 29467000)
- (3R)-((2,3-dihydro-5-methyl-3-((4-morpholinyl)methyl)pyrrolo-(1,2,3-de)-1,4-benzoxazin-6-yl)(1-naphthalenyl))methanone inhibits the reaction [[1-Methyl-4-phenyl-1,2,3,6-tetrahydropyridine affects dopamine metabolic process] which results in decreased abundance of Dopamine], in Corpus Striatum (PMID 28092019)
- (3R)-((2,3-dihydro-5-methyl-3-((4-morpholinyl)methyl)pyrrolo-(1,2,3-de)-1,4-benzoxazin-6-yl)(1-naphthalenyl))methanone inhibits the reaction [[1-Methyl-4-phenyl-1,2,3,6-tetrahydropyridine affects dopamine metabolic process] which results in decreased abundance of Dopamine], in Substantia Nigra (PMID 28092019)
- [Acetaminophen affects dopamine metabolic process] which results in decreased abundance of Dopamine, in Placenta (PMID 39032760)
- [[Air Pollutants results in increased abundance of Particulate Matter] which affects dopamine metabolic process] which results in increased abundance of Dopamine, in Urine (PMID 33241196)
- AM 1241 inhibits the reaction [[1-Methyl-4-phenyl-1,2,3,6-tetrahydropyridine affects dopamine metabolic process] which results in decreased abundance of Dopamine], in Substantia Nigra (PMID 28978077)
